Type: synthetic organic

Targets:
1. Plasmodium falciparum histone deacetylase 1 (pIC50 7.9; plasmodium falciparum nf54; PMID 35175762)
2. Plasmodium falciparum histone deacetylase 1 [HDAC1] (pIC50 8.9; plasmodium falciparum 3d7; SYBR Green I assay (72h); PMID 35175762)
3. Plasmodium falciparum histone deacetylase 1 (pIC50 8.8; plasmodium falciparum dd2; SYBR Green I assay (72h); PMID 35175762)
4. Plasmodium falciparum histone deacetylase 1 (pIC50 7.8; plasmodium falciparum nf54; PMID 35175762)

Ligand: JX35